Reaction: AH2 + 13(1)-Oxo-Mg-protoporphyrin IX 13-monomethyl ester = A + 13(1)-Hydroxy-Mg-protoporphyrin IX 13-monomethyl ester
Not balanced or not checked.
Compounds:
- AH2 (MNXM1102421; seedM:cpd11610)
- 13(1)-Oxo-Mg-protoporphyrin IX 13-monomethyl ester (MNXM90592; seedM:cpd08630), C35H30MgN4O5, charge -2, SMILES C=CC1=C(C)C2=N/C1=C\C1=C(C)C(C([O-])=CC(=O)OC)=C3/C=C4\N=C(/C=C5/C(C)=C(C=C)/C(=C/2)N5[Mg]N13)C(C)=C4CCC(=O)[O-]
- A (MNXM35; chebi:13193), H4*, charge 0, SMILES [H][*]([H])([H])[H]
- 13(1)-Hydroxy-Mg-protoporphyrin IX 13-monomethyl ester (MNXM90591; seedM:cpd08629), C35H33MgN4O5, charge -1, SMILES C=CC1=C(C)C2=N/C1=C\C1=C(C)C(C(O)CC(=O)OC)=C3/C=C4\N=C(/C=C5/C(C)=C(C=C)/C(=C/2)N5[Mg]N13)C(C)=C4CCC(=O)[O-]

The same reaction in each source database:
- ModelSEED: 13(1)-Hydroxy-Mg-protoporphyrin IX 13-monomethyl ester + A = 13(1)-Oxo-Mg-protoporphyrin IX 13-monomethyl ester + AH2

Names: R06269

Source identifiers: ModelSEED rxn11666
MetaNetX MNXR136713
